Curated chemical-gene interactions, Comparative Toxicogenomics Database
Organism: Homo sapiens

Interactions in context:
- the compound inhibits the reaction [Cadmium Chloride affects the localization of NFE2L2 protein] (PMID 21787730)

Effects on cell and tissue processes:
- the compound promotes the reaction [Cadmium Chloride results in decreased cell population proliferation], in Astrocytes, Cell Line, Tumor (PMID 21787730)

Compound: Ro 31-7549 (MeSH C064755)
